Organism: Pectobacterium carotovorum subsp. carotovorum (strain PC1)

Sub-pathway: S-methyl-5-thio-alpha-D-ribose 1-phosphate from S-methyl-5'-thioadenosine (hydrolase route)
Step 1 of 2: 5'-methylthioadenosine/S-adenosylhomocysteine nucleosidase, gene mtnN (PC1_3098), UniProt C6DC27, EC 3.2.2.9
  S-adenosyl-L-homocysteine + H2O = S-(5-deoxy-D-ribos-5-yl)-L-homocysteine + adenine [RHEA:17805]
  S-methyl-5'-thioadenosine + H2O = 5-(methylsulfanyl)-D-ribose + adenine [RHEA:13617]
  5'-deoxyadenosine + H2O => 5-deoxy-D-ribose + adenine [RHEA:29859]
  Function: Catalyzes the irreversible cleavage of the glycosidic bond in both 5'-methylthioadenosine (MTA) and S-adenosylhomocysteine (SAH/AdoHcy) to adenine and the corresponding thioribose, 5'-methylthioribose and S-ribosylhomocysteine, respectively. Also cleaves 5'-deoxyadenosine, a toxic by-product of radical S-adenosylmethionine (SAM) enzymes, into 5-deoxyribose and adenine. Thus, is required for in vivo function of the radical SAM enzymes biotin synthase and lipoic acid synthase, that are inhibited by 5'-deoxyadenosine accumulation.
  Evidence for the pathway: by sequence model
Step 2 of 2: Methylthioribose kinase, gene mtnK (PC1_3299), UniProt C6DCZ0, EC 2.7.1.100
  5-(methylsulfanyl)-D-ribose + ATP = 5-(methylsulfanyl)-alpha-D-ribose 1-phosphate + ADP + H(+) [RHEA:22312]
  Evidence for the pathway: by sequence model

Sub-pathway: L-methionine from S-methyl-5-thio-alpha-D-ribose 1-phosphate
Step 1 of 6: Methylthioribose-1-phosphate isomerase, gene mtnA (PC1_3300), UniProt C6DCZ1, EC 5.3.1.23
  5-(methylsulfanyl)-alpha-D-ribose 1-phosphate = 5-(methylsulfanyl)-D-ribulose 1-phosphate [RHEA:19989]
  Evidence for the pathway: by sequence model
Step 2 of 6: Methylthioribulose-1-phosphate dehydratase, gene mtnB (PC1_3303), UniProt C6DCZ4, EC 4.2.1.109
  5-(methylsulfanyl)-D-ribulose 1-phosphate = 5-methylsulfanyl-2,3-dioxopentyl phosphate + H2O [RHEA:15549]
  Cofactors: Zn(2+)
  Function: Catalyzes the dehydration of methylthioribulose-1-phosphate (MTRu-1-P) into 2,3-diketo-5-methylthiopentyl-1-phosphate (DK-MTP-1-P).
  Evidence for the pathway: by sequence model
Step 3 of 6: Enolase-phosphatase E1, gene mtnC (PC1_3302), UniProt C6DCZ3, EC 3.1.3.77
  5-methylsulfanyl-2,3-dioxopentyl phosphate + H2O = 1,2-dihydroxy-5-(methylsulfanyl)pent-1-en-3-one + phosphate [RHEA:21700]
  Cofactors: Mg(2+)
  Function: Bifunctional enzyme that catalyzes the enolization of 2,3-diketo-5-methylthiopentyl-1-phosphate (DK-MTP-1-P) into the intermediate 2-hydroxy-3-keto-5-methylthiopentenyl-1-phosphate (HK-MTPenyl-1-P), which is then dephosphorylated to form the acireductone 1,2-dihydroxy-3-keto-5-methylthiopentene (DHK-MTPene).
  Evidence for the pathway: by sequence model
Step 4 of 6: Enolase-phosphatase E1, gene mtnC (PC1_3302), UniProt C6DCZ3, EC 3.1.3.77
  5-methylsulfanyl-2,3-dioxopentyl phosphate + H2O = 1,2-dihydroxy-5-(methylsulfanyl)pent-1-en-3-one + phosphate [RHEA:21700]
  Cofactors: Mg(2+)
  Evidence for the pathway: by sequence model

Pathway: L-methionine biosynthesis via salvage pathway (amino-acid biosynthesis) in Pectobacterium carotovorum subsp. carotovorum (strain PC1).
